A KEGG ortholog group

Functional classification:
  KEGG Orthology (KO) > Brite Hierarchies > Protein families: metabolism > Polyketide biosynthesis proteins
  Polyketide biosynthesis proteins > Nonribosomal peptide synthetase (NRPS) > Nonlinear NRPS > Isonitrile lipopeptide synthase

The ortholog described above: acyl carrier protein
KEGG ortholog K28329
Symbol: mmaB

Genes in model organisms:
  Mycobacterium tuberculosis H37Rv: Rv0100

Cross-references:
  COG: COG3433

References:
  Chhabra A et al. Nonprocessive [2 + 2]e- off-loading reductase domains from mycobacterial nonribosomal peptide synthetases. Proc Natl Acad Sci U S A 109:5681-6 (2012) PMID:22451903
  Harris NC et al. Biosynthesis of isonitrile lipopeptides by conserved nonribosomal peptide synthetase gene clusters in Actinobacteria. Proc Natl Acad Sci U S A 114:7025-7030 (2017) PMID:28634299
